Li-Doped Bioactive Ceramics: Promising Biomaterials for Tissue Engineering and Regenerative Medicine
Li-Doped Bioactive Ceramics: Promising Biomaterials for Tissue Engineering and Regenerative Medicine. Ahmad Reza Farmani, et al. J Funct Biomater. 2022 Dec;13(4):162. PMC9589997, F5

An overview of the biological effects of lithium. (A) Regenerative effects and their main signaling pathways that are activated in each tissue. Lithium can cause regeneration in several tissues, including bone, cartilage, dentin, nerve, skin, and vascular system. A WNT/β-catenin signaling pathway is the primary signaling pathway activated by lithium. Additionally, it has an anti-inflammatory response by inhibiting the GSK-3β pathway. (B) The anticancer effects of lithium in several types of prevalent cancers with a high mortality rate, including pancreatic cancer, thyroid cancer, esophageal cancer, colon cancer, prostate cancer, ovarian cancer, breast cancer, lung cancer, leukemia, and glioblastoma. Lithium has shown an anticancer effect and has been used as a singular or adjunct treatment. Hence, lithium can be considered a chemosensitizer in chemotherapy. (C) Antibacterial properties. Lithium has antibacterial properties against both Gram-positive and Gram-negative bacteria. (D) Lithium has antireplicative effects against several types of viruses. (E) The crucial point of the biological properties of lithium, including its antiviral, anticancer, and regenerative effects, is the effect of lithium on autophagy.

Text mining of the figure suggests these Homo sapiens genes: CTNNB1, GSK3B, HIF1A, DHH, IHH, SHH, MIR130A, PIK3CA, PIK3CB, PIK3CD, PIK3CG, PIK3R3, PIK3R4, PIK3R5, PIK3R6, PIK3R1, PIK3R2, WNT1, WNT2, WNT2B, WNT3, WNT3A, WNT4, WNT6, WNT7A, WNT7B, WNT8A, WNT8B, WNT9A, WNT9B, WNT10A, WNT10B, WNT11, WNT16, WNT5A, WNT5B, MTCO2P12, EEF1B2P2, BHLHE22
